edaradd (ZFIN:ZDB-GENE-050114-5)
GO-CAM causal activity model. Organism: Danio rerio.

Annotated activities:
- edaradd acts causally upstream of or within embryonic viscerocranium morphogenesis [PMID 26134525]